# Stavudine Action Pathway (New) (PW126446)

Organism: Homo sapiens
Category: Drug Action

## Description
Stavudine is a dideoxynucleoside used in the treatment of HIV infection. When HIV infects a cell, the virus first binds and fuses with the cell, releasing its nucleocapsid containing its RNA and reverse transcriptase into the cytosol of the cell. The reverse transcriptase converts the viral RNA into viral DNA in the cytosol. The viral DNA goes to the nucleus through the nuclear pore complex where it undergoes the process of transcription. The new viral RNA formed from transcription is transported back to the cytosol through the nuclear pore complex and translation occurs to produce viral proteins. These viral proteins are assembled and new HIV viruses bud from the cell. Stavudine enters the cell and is converted into stavudine monophosphate by thymidine kinase. Thymidylate kinase then converts stavudine monophosphate into stavudine diphosphate. Stavudine diphosphate is metabolized to stavudine triphosphate via nucleoside diphosphate kinase. Stavudine triphosphate is an analog of deoxyguanosine-5'-triphosphate (dGTP). Stavudine triphosphate inhibits the activity of HIV-1 reverse transcriptase by competing with its substrate, dGTP and by incorporation into viral DNA. Stavudine triphosphate lacks the 3'-OH group which is needed to form the 5′ to 3′ phosphodiester linkage essential for DNA chain elongation, therefore, once stavudine triphosphate gets incorporated into DNA, this causes DNA chain termination, preventing the growth of viral DNA. Less viral proteins are therefore produced, and there is a reduction in new viruses being formed.

## Proteins
Solute carrier family 22 member 6 (SLC22A6, Q4U2R8); Nucleoside diphosphate kinase A (NME1, P15531); Thymidine kinase, cytosolic (TK1, P04183); Thymidylate kinase (DTYMK, P23919); Nuclear pore complex protein Nup98-Nup96 (NUP98, P52948)

## Compounds and other labels in the diagram
diphosphate; Magnesium; Protein; Reverse Transcriptase; Stavudine; Triphosphate